# Adamts13
Organism: Mus musculus
Protein name: A disintegrin and metalloproteinase with thrombospondin motifs 13

Receptors in cell-cell communication lists:
1. Cd163 (Scavenger receptor cysteine-rich type 1 protein M130): listed by ConnectomeDB2025; inferred from the human pair; PMID 29296945
2. Cd36 (Platelet glycoprotein 4): listed by ConnectomeDB2025; inferred from the human pair; PMID 19389207